The Endoplasmic Reticulum Retrieval Protein1 (Putative Heavy Metal Transporter) (Rer1) Family (TC 9.B.82)
============================================================

Transporter Classification Database family. Class 9: Incompletely Characterized Transport Systems; subclass 9.B: Putative transport proteins. 6 transport systems.

9.B.82.1.1  Putative heavy metal transporter, Rer1YeastRer1 of Saccharomyces cerevisiae (P25560)
  Substrates: metal cation
  Protein: RER1 (P25560) - Protein RER1 - Saccharomyces cerevisiae (strain ATCC 204508 / S288c) (Baker's yeast) - 4 TMS - Golgi apparatus membrane / Multi-pass membrane protein
  PMIDs: 8589449, 1574125, 8367481, 9275186, 14562106, 16847258
  Pfam: PF03248

9.B.82.1.2  Putative heavy metal transporter, Rer1AnimalsRer1 of Homo sapiens (O15258)
  Substrates: metal cation
  Protein: RER1 (O15258) - Protein RER1 - Homo sapiens (Human) - 4 TMS - Golgi apparatus membrane / Multi-pass membrane protein
  PMIDs: 9309388, 15489334, 18691976, 18669648, 19413330, 19690332
  Pfam: PF03248

9.B.82.1.3  Arabidopsis thaliana endoplasmic reticulum retrieval protein 1A (ATREA1A or Rer1A)PlantsRer1A of Arabidopsis thaliana (O48670)
  Substrates: metal cation
  Protein: RER1A (O48670) - Protein RER1A - Arabidopsis thaliana (Mouse-ear cress) - 4 TMS - Membrane / Multi-pass membrane protein
  PMIDs: 10737146, 10617198, 14593172
  Pfam: PF03248

9.B.82.1.4  ER retrieval protein, Rer1ProtozoaRer1 of Trypanosoma cruzi (Q4CLA0)
  Protein: Tc00.1047053509209.10 (Q4CLA0) - RER1 - Trypanosoma cruzi - 4 TMS - Membrane / Multi-pass membrane protein
  Pfam: PF03248

9.B.82.1.5  Rer1 homologueCiliateRer1 of Paramecium tetraurelia (A0CS82)
  Protein: GSPATT00009921001 (A0CS82) - RER1 - Paramecium tetraurelia - 2 TMS - Membrane / Multi-pass membrane protein
  PMIDs: 17086204
  Pfam: PF03248

9.B.82.2.1  Rer1 family-like protein (116 aas; 2 TMSs; lt may be a partial sequence).
  Example: Rer1-like protein of Leishmania braziliensis (A4HCA2) [Protozoa]
  Protein: A4HCA2 - RER1-LIKE PROTEIN - Leishmania braziliensis - 1 TMS - Membrane / Multi-pass membrane protein
  PMIDs: 17572675
  Pfam: PF03248